Reaction: 4 ALDH (MNXM1100207) + 2 NAD(+) (MNXM8) = Enzyme-ligand complex (MNXM162296)
Not balanced or not checked.
Compounds:
- ALDH (MNXM1100207; sabiorkM:31135)
- NAD(+) (MNXM8; chebi:57540), C21H26N7O14P2, charge -1, SMILES NC(=O)C1=CC=C[N+]([C@@H]2O[C@H](COP(=O)([O-])OP(=O)([O-])OC[C@H]3O[C@@H](N4C=NC5=C4N=CN=C5N)[C@H](O)[C@@H]3O)[C@@H](O)[C@H]2O)=C1
- Enzyme-ligand complex (MNXM162296; sabiorkM:29030)

The same reaction in each source database:
- SABIO-RK: 2 NAD+ + 4 ALDH = Enzyme-ligand complex

Names: aldehyde dehydrogenase (NAD(+))
EC numbers: 1.2.1.3 (aldehyde dehydrogenase (NAD(+)))
Source identifiers: SABIO-RK 15091
MetaNetX MNXR172866
